a globoside Gb3Cer + UDP-N-acetyl-alpha-D-galactosamine = a globoside Gb4Cer + UDP + H(+)
Rhea reaction RHEA:56576

Left side:
- a globoside Gb3Cer [α-D-galactosyl-(1→4)-β-D-galactosyl-(1→4)-β-D-glucosyl-(1↔1)-ceramide]: CHEBI:88154; formula C22H37NO18R2, charge 0; SMILES *C(=O)N[C@@H](CO[C@@H]1O[C@H](CO)[C@@H](O[C@@H]2O[C@H](CO)[C@H](O[C@H]3O[C@H](CO)[C@H](O)[C@H](O)[C@H]3O)[C@H](O)[C@H]2O)[C@H](O)[C@H]1O)[C@@H](*)O
- UDP-N-acetyl-alpha-D-galactosamine [UDP-N-acetyl-α-D-galactosamine(2−)]: CHEBI:67138; formula C17H25N3O17P2, charge -2; SMILES CC(=O)N[C@H]1[C@@H](OP(=O)([O-])OP(=O)([O-])OC[C@H]2O[C@@H](n3ccc(=O)[nH]c3=O)[C@H](O)[C@@H]2O)O[C@H](CO)[C@H](O)[C@@H]1O
Right side:
- a globoside Gb4Cer [N-acetyl-β-D-galactosaminyl-(1→3)-α-D-galactosyl-(1→4)-β-D-galactosyl-(1→4)-β-D-glucosyl-(1↔1')-ceramide]: CHEBI:88167; formula C30H50N2O23R2, charge 0; SMILES *C(=O)N[C@@H](CO[C@@H]1O[C@H](CO)[C@@H](O[C@@H]2O[C@H](CO)[C@H](O[C@H]3O[C@H](CO)[C@H](O)[C@H](O[C@@H]4O[C@H](CO)[C@H](O)[C@H](O)[C@H]4NC(C)=O)[C@H]3O)[C@H](O)[C@H]2O)[C@H](O)[C@H]1O)[C@@H](*)O
- UDP [UDP(3−)]: CHEBI:58223; formula C9H11N2O12P2, charge -3; SMILES O=c1ccn([C@@H]2O[C@H](COP(=O)([O-])OP(=O)([O-])[O-])[C@@H](O)[C@H]2O)c(=O)[nH]1
- H(+) [hydron]: CHEBI:15378; formula H, charge 1; SMILES [H+]
Reaction SMILES (left to right): *C(=O)N[C@@H](CO[C@@H]1O[C@H](CO)[C@@H](O[C@@H]2O[C@H](CO)[C@H](O[C@H]3O[C@H](CO)[C@H](O)[C@H](O)[C@H]3O)[C@H](O)[C@H]2O)[C@H](O)[C@H]1O)[C@@H](*)O.CC(=O)N[C@H]1[C@@H](OP(=O)([O-])OP(=O)([O-])OC[C@H]2O[C@@H](N3C=CC(=O)NC3=O)[C@H](O)[C@@H]2O)O[C@H](CO)[C@H](O)[C@@H]1O>>*C(=O)N[C@@H](CO[C@@H]1O[C@H](CO)[C@@H](O[C@@H]2O[C@H](CO)[C@H](O[C@H]3O[C@H](CO)[C@H](O)[C@H](O[C@@H]4O[C@H](CO)[C@H](O)[C@H](O)[C@H]4NC(C)=O)[C@H]3O)[C@H](O)[C@H]2O)[C@H](O)[C@H]1O)[C@@H](*)O.O=C1C=CN([C@@H]2O[C@H](COP(=O)([O-])OP(=O)([O-])[O-])[C@@H](O)[C@H]2O)C(=O)N1.[H+]
Status: approved, chemically balanced.
General form of 1 reaction(s):
- a globoside Gb3Cer (d18:1(4E)) + UDP-N-acetyl-alpha-D-galactosamine = a globoside Gb4Cer (d18:1(4E)) + UDP + H(+) (RHEA:22252)

Literature: PMID:10993897, PMID:6425294, PMID:4433547, PMID:4632917
